ERBB2-MEMO-SHC complex

Organism: Homo sapiens

Subunits
Receptor tyrosine-protein kinase erbB-2 (ERBB2, UniProt P04626), EC 2.7.10.1. Essential component of a neuregulin-receptor complex, although neuregulins do not interact with it alone. GP30 is a potential ligand for this receptor. Binds to the 5'-TCAAATTC-3' sequence in the MT-CO2 promoter and activates its transcription
Protein MEMO1 (MEMO1, UniProt Q9Y316). May control cell migration by relaying extracellular chemotactic signals to the microtubule cytoskeleton. Mediator of ERBB2 signaling. The MEMO1-RHOA-DIAPH1 signaling pathway plays an important role in ERBB2-dependent stabilization of microtubules at the cell cortex. It controls the localization of APC and CLASP2 to the cell membrane, via the regulation of GSK3B activity. In turn, membrane-bound APC allows the localization of the MACF1 to the cell membrane, which is required for microtubule capture and stabilization. Is required for breast carcinoma cell migration.
SHC-transforming protein 1 (SHC1, UniProt P29353)